Foxp3 (MGI:MGI:1891436)
GO-CAM causal activity model. Organism: Mus musculus.

Annotated activities:
- Foxp3 has DNA-binding transcription factor activity; input Il2; occurs in CD4-positive, alpha-beta T cell [PMID 17028180]
- Foxp3 has DNA-binding transcription factor activity; input Tnfrsf18; occurs in CD4-positive, alpha-beta T cell [PMID 17028180]
- Foxp3 has DNA-binding transcription factor activity; input Il2ra; occurs in CD4-positive, alpha-beta T cell [PMID 17028180]
- Foxp3 has DNA-binding transcription factor activity; input Ctla4; occurs in CD4-positive, alpha-beta T cell [PMID 17028180]
- Foxp3 has DNA-binding transcription factor activity; input Ifng; occurs in CD4-positive, alpha-beta T cell [PMID 17028180]
- Foxp3 has DNA-binding transcription factor activity, RNA polymerase II-specific; input Ifng; occurs in CD4-positive, alpha-beta T cell [PMID 17028180]
- Foxp3 has identical protein binding; input Foxp3 [PMID 16769892]
- Foxp3 acts causally upstream of or within negative regulation of type II interferon production [PMID 16275384, PMID 16769892, PMID 17028180]
- Foxp3 acts causally upstream of or within tolerance induction [PMID 15809349]
- Foxp3 acts causally upstream of or within positive regulation of transcription by RNA polymerase II (input Cblb) [PMID 16945588]
- Foxp3 acts causally upstream of or within negative regulation of interleukin-4 production [PMID 16275384, PMID 16769892]
- Foxp3 acts causally upstream of or within negative regulation of interleukin-5 production [PMID 16275384, PMID 16769892]
- Foxp3 acts causally upstream of or within negative regulation of transcription by RNA polymerase II (occurs in thymus; input Erbb2) [PMID 16230479]
- Foxp3 acts causally upstream of or within T cell activation [PMID 10072494]
- Foxp3 acts causally upstream of or within positive regulation of transcription by RNA polymerase II (input Ctla4) [PMID 17028180]
- Foxp3 acts causally upstream of or within negative regulation of interleukin-6 production [PMID 16275384]
- Foxp3 acts causally upstream of or within positive regulation of transcription by RNA polymerase II (input Egr1) [PMID 16945588]
- Foxp3 acts causally upstream of or within T cell receptor signaling pathway [PMID 11265635]
- Foxp3 acts causally upstream of or within positive regulation of CD4-positive, CD25-positive, alpha-beta regulatory T cell differentiation [PMID 12612578, PMID 16275384, PMID 16301745, PMID 18573908]
- Foxp3 acts causally upstream of or within negative regulation of T cell proliferation [PMID 16769892, PMID 16945588, PMID 17028180]
- Foxp3 acts causally upstream of or within positive regulation of DNA-templated transcription (input Il2ra) [PMID 17028180]
- Foxp3 acts causally upstream of or within positive regulation of transcription by RNA polymerase II (input Itch) [PMID 16945588]
- Foxp3 acts causally upstream of or within positive regulation of T cell anergy [PMID 16945588]
- Foxp3 acts causally upstream of or within negative regulation of lymphocyte proliferation [PMID 16227984, PMID 16275384]
- Foxp3 acts causally upstream of or within negative regulation of chronic inflammatory response [PMID 16769892]
- Foxp3 acts causally upstream of or within regulation of isotype switching to IgG isotypes [PMID 16275384]
- Foxp3 acts causally upstream of or within negative regulation of DNA-templated transcription [PMID 15100250]
- Foxp3 acts causally upstream of or within negative regulation of tumor necrosis factor production [PMID 16275384]
- Foxp3 acts causally upstream of or within positive regulation of transcription by RNA polymerase II (input Rnf128) [PMID 16945588]
- Foxp3 acts causally upstream of or within cytokine production [PMID 7930593]
- Foxp3 acts causally upstream of or within regulation of immunoglobulin production [PMID 16275384]
- Foxp3 acts causally upstream of or within positive regulation of interleukin-4 production [PMID 20944002]
- Foxp3 acts causally upstream of or within tolerance induction to self antigen [PMID 15780990]
- Foxp3 acts causally upstream of or within negative regulation of transcription by RNA polymerase II (occurs in CD4-positive, alpha-beta T cell; input Il2) [PMID 17028180]
- Foxp3 acts causally upstream of or within positive regulation of DNA-templated transcription (input Ctla4) [PMID 17028180]
- Foxp3 acts causally upstream of or within negative regulation of gene expression (input Tigit) [PMID 24501220]
- Foxp3 acts causally upstream of or within positive regulation of transcription by RNA polymerase II (input Egr2) [PMID 16945588]
- Foxp3 acts causally upstream of or within positive regulation of gene expression [PMID 20706986]
- Foxp3 acts causally upstream of or within positive regulation of immature T cell proliferation in thymus [PMID 16230479]
- Foxp3 acts causally upstream of or within negative regulation of inflammatory response [PMID 16203996]
- Foxp3 acts causally upstream of or within positive regulation of transforming growth factor beta1 production [PMID 17028180]
- Foxp3 acts causally upstream of or within B cell homeostasis [PMID 10072494]
- Foxp3 acts causally upstream of or within positive regulation of peripheral T cell tolerance induction [PMID 16532000]
- Foxp3 acts causally upstream of or within negative regulation of gene expression (input Cyp11a1) [PMID 24501220]
- Foxp3 acts causally upstream of or within myeloid cell homeostasis [PMID 10072494]
- Foxp3 acts causally upstream of or within positive regulation of DNA-templated transcription (input Tnfrsf18) [PMID 17028180]
- Foxp3 acts causally upstream of or within positive regulation of regulatory T cell differentiation [PMID 15780990, PMID 16769892, PMID 17028180]
- Foxp3 acts causally upstream of or within negative regulation of interleukin-10 production [PMID 16275384]
- Foxp3 acts causally upstream of or within T cell mediated immunity [PMID 11714795]
- Foxp3 acts causally upstream of or within positive regulation of transcription by RNA polymerase II (input Egr3) [PMID 16945588]
- Foxp3 acts causally upstream of or within positive regulation of T cell tolerance induction [PMID 16945588]
- Foxp3 acts causally upstream of or within regulation of transcription by RNA polymerase II (input Il5) [PMID 18997793]
- Foxp3 acts causally upstream of or within chromatin remodeling (occurs in CD4-positive, alpha-beta T cell) [PMID 17028180]
- Foxp3 acts causally upstream of or within positive regulation of transcription by RNA polymerase II (input Il2ra) [PMID 17028180]
- Foxp3 acts causally upstream of or within negative regulation of transcription by RNA polymerase II (occurs in epithelial cell; input Erbb2) [PMID 16230479]
- Foxp3 acts causally upstream of or within negative regulation of transcription by RNA polymerase II (occurs in T cell) [PMID 16769892]
- Foxp3 acts causally upstream of or within negative regulation of transcription by RNA polymerase II (occurs in CD4-positive, alpha-beta T cell; input Ifng) [PMID 17028180]
- Foxp3 acts causally upstream of or within positive regulation of transcription by RNA polymerase II (input Tnfrsf18) [PMID 17028180]
- Foxp3 acts causally upstream of or within negative regulation of isotype switching to IgE isotypes [PMID 16275384]
- Foxp3 acts causally upstream of or within negative regulation of gene expression (input Il2) [PMID 24501220]
- Foxp3 acts causally upstream of or within negative regulation of interleukin-2 production [PMID 16769892, PMID 17028180]
- Foxp3 has sequence-specific DNA binding; input Il2; occurs in CD4-positive, alpha-beta T cell [PMID 17028180]
- Foxp3 has sequence-specific DNA binding; input Ctla4; occurs in CD4-positive, alpha-beta T cell [PMID 17028180]
- Foxp3 has sequence-specific DNA binding; input Ifng; occurs in CD4-positive, alpha-beta T cell [PMID 17028180]
- Foxp3 has sequence-specific DNA binding; input Il2ra; occurs in CD4-positive, alpha-beta T cell [PMID 17028180]
- Foxp3 has sequence-specific DNA binding; input Tnfrsf18; occurs in CD4-positive, alpha-beta T cell [PMID 17028180]
- Foxp3 has transcription corepressor activity [PMID 15790681]
Other statements:
- Foxp3 (located in cytoplasm (part of CD4-positive, alpha-beta T cell)) [PMID 17028180]
- Foxp3 (located in intracellular anatomical structure) [PMID 19015308]
- Foxp3 (located in nucleus (part of CD4-positive, alpha-beta T cell)) [PMID 17028180]
- Foxp3 (located in nucleus) [PMID 16769892]